host glycan degradation locus of Bacteroides thetaiotaomicron (PUL0468)

Experimentally studied polysaccharide utilization locus (dbCAN-PUL).
Substrate: host glycan
Direction: degradation
Organism: Bacteroides thetaiotaomicron
Genome: AE015928.1 , 4457047-4526084
Loci: BT3461-BT3507
Evidence: microarray, qPCR
PMID: 18996345
CAZyme families: GH109,GH177,GH43_26,GH76
Paper: Mucosal glycan foraging enhances fitness and transmission of a saccharolytic human gut bacterial symbiont. 18996345, Cell Host Microbe. 2008 Nov 13;4(5):447-57. doi: 10.1016/j.chom.2008.09.007.

The distal human gut is a microbial bioreactor that digests complex carbohydrates. The strategies evolved by gut microbes to sense and process diverse glycans have important implications for the assembly and operation of this ecosystem. The human gut-derived bacterium Bacteroides thetaiotaomicron forages on both host and dietary glycans. Its ability to target these substrates resides in 88 polysaccharide utilization loci (PULs), encompassing 18% of its genome. Whole genome transcriptional profiling and genetic tests were used to define the mechanisms underlying host glycan foraging in vivo and in vitro. PULs that target all major classes of host glycans were identified. However, mucin O-glycans are the principal host substrate foraged in vivo. Simultaneous deletion of five genes encoding ECF-sigma transcription factors, which activate mucin O-glycan utilization, produces defects in bacterial persistence in the gut and in mother-to-offspring transmission. Thus, PUL-mediated glycan catabolism is an important component in gut colonization and may impact microbiota ecology.

Genes in order:

BT_3461, 1-435 (+): deoxyuridine 5'-triphosphate nucleotidohydrolase
BT_3462, 454-2208 (+): signal transduction protein, TPR_2,TPR_1,TPR_2
BT_3463, 2205-2786 (+): conserved hypothetical protein
BT_3464, 2783-4090 (+): signal transduction protein, Peptidase_M23
BT_3465, 4114-8151 (+): transcription factor, HTH_AraC,HTH_AraC,DBD-SUPERFAMILY + 0036286,DBD-SUPERFAMILY + 0035607
BT_3466, 8435-8620 (-): hypothetical protein
BT_3467, 8741-9838 (+): CAZyme, GH43_26
BT_3468, 9807-10670 (-): ApbE-like lipoprotein
BT_3469, 10762-12111 (-): probable secreted glycosyl hydrolase
BT_3470, 12170-13552 (-): CAZyme, GH109
BT_3471, 13646-13888 (-): hypothetical protein
BT_3472, 13885-15177 (-): CAZyme, GH177
BT_3473, 15279-16280 (-): hypothetical protein
BT_3474, 16300-18345 (-): SusD homolog
BT_3475, 18362-21481 (-): transporter, TC 1.B.14.6.1
BT_3476, 21506-22879 (-): conserved hypothetical protein
BT_3477, 22921-25443 (-): glutaminase A
BT_3478, 25985-27268 (+): integrase
BT_3479, 27713-28432 (-): integrase
BT_3480, 28606-28989 (-): conserved hypothetical protein
BT_3481, 29421-29945 (+): putative glutaminase A
BT_3482, 29963-31504 (+): conserved hypothetical protein containing NHL repeat
BT_3483, 31516-34656 (+): transporter, TC 1.B.14.6.1
BT_3484, 34673-36721 (+): SusD homolog
BT_3485, 36738-37775 (+): hypothetical protein
BT_3486, 37998-39359 (+): N-acetylgalactosamine-6-sulfatase precursor
BT_3487, 39371-41056 (+): arylsulfatase (aryl-sulfate sulphohydrolase)
BT_3488, 41085-42656 (+): arylsulfatase (aryl-sulfate sulphohydrolase)
BT_3489, 42671-44047 (+): arylsulfatase B precursor
BT_3490, 44136-45485 (-): signal transduction protein, ATPase_2
BT_3491, 45920-46438 (+): glutaminase A
BT_3492, 46579-48063 (+): conserved hypothetical protein, with a conserved domain
BT_3493, 48082-48882 (+): transporter, TC 1.B.14.6.1
BT_3494, 48882-51215 (+): SusC homolog
BT_3495, 51229-53295 (+): SusD homolog
BT_3496, 53316-54314 (+): hypothetical protein
BT_3497, 54398-55153 (+): Peptidase aspartic, active site
BT_3498, 55180-55851 (+): conserved hypothetical protein
BT_3499, 55844-56578 (+): conserved hypothetical protein
BT_3500, 56711-58459 (+): hypothetical protein
BT_3501, 58471-59949 (+): CAZyme, GH76
BT_3502, 60046-60321 (+): hypothetical protein
BT_3503, 60553-61068 (+): glutaminase A
BT_3504, 61126-62682 (+): hypothetical protein
BT_3505, 62699-65821 (+): transporter, TC 1.B.14.6.1
BT_3506, 65837-67954 (+): SusD homolog
BT_3507, 67977-69038 (+): hypothetical protein